Reaction: H2O + dCMP <-> NH3 + dUMP (SABIO-RK)

Homo sapiens: dCMP deaminase (EC 3.5.4.12), DCTD (P32321). Source: Properties of an affinity-column-purified human deoxycytidylate deaminase (PMID 8448179).
  dCMP + H2O => NH3 + dUMP; tissue HeLa cell; activated by dCTP; inhibited by 2'-beta-D-deoxyribose pyrimidin-2-one 5'-phosphate; rate law Competitive inhibition; pH 8, 30 °C; concentration(dCMP) 5.6e-05 to 0.00056 M, Ki(2'-beta-D-deoxyribose pyrimidin-2-one 5'-phosphate) 1.2e-08 M, concentration(2'-beta-D-deoxyribose pyrimidin-2-one 5'-phosphate) 0 to 1.69e-07 M, Km(dCMP) 5.8e-05 M, kcat 960 s^-1, Vmax 0.008017 katal g^-1, concentration(dCTP) 2e-06 M
  H2O + dCMP => dUMP + NH3; tissue HeLa cell; activated by dCTP; inhibited by dTTP
  H2O + dCMP => dUMP + NH3; tissue HeLa cell; activated by dCTP; rate law Hill Cooperativity; pH 8, 30 °C; concentration(dCTP) 0 M, concentration(dCMP) 0 to 0.001 M, Vmax 0.008017 katal g^-1, S_half(dCMP) 0.0004 M, kcat 960 s^-1
  dCMP + H2O => dUMP + NH3; tissue HeLa cell; activated by dCTP; rate law Hill Cooperativity; pH 8, 30 °C; Vmax 0.008017 katal g^-1, concentration(dCTP) 5e-06 M, S_half(dCMP) 6e-05 M, kcat 960 s^-1, concentration(dCMP) 0 to 0.001 M